ACADVL (Homo sapiens): relations recorded in Comparative Toxicogenomics Database
Gene-to-gene relations here were derived automatically, often by joining two papers through a shared chemical. They need not mean that one gene acts on the other.

ACADVL controls consumption of fatty acid [PMID 20060901].
ACADVL has its expression controlled by FGF2 [PMID 37664457]; PPARA [PMID 16197558]; PPARD [PMID 16197558]; PPARG [PMID 16197558].
ACADVL is affected by 1,4-benzoquinone [PMID 32478940]; 2,2',5,5'-tetrachlorobiphenyl [PMID 36804509]; 2,3,7,8-tetrachlorodibenzodioxine [PMID 11489354, 20106945, 21632981, 21807756]; 2-palmitoylglycerol [PMID 37199045]; 4,4'-sulfonyldiphenol [PMID 34186270]; 4-hydroxyphenyl retinamide [PMID 16671099, 28973697]; 5-aza-2'-deoxycytidine [PMID 19151715]; Arsenic [PMID 32525701]; Bisphenol B [PMID 34186270]; Clofop [PMID 16197558]; GW 4064 [PMID 30611723]; GW 501516 [PMID 16197558]; GW 7647 [PMID 30611723]; Gold [PMID 28433809]; Tanshinone I [PMID 15849732]; all-trans-retinoic acid [PMID 20530235, 23724009, 33167477]; antimycin A [PMID 33512557]; aristolochic acid A [PMID 33212167]; atrazine [PMID 22378314]; azoxystrobin [PMID 33512557]; benzo[a]pyrene [PMID 27901495]; bezafibrate [PMID 12782154, 17118139, 17999356, 20060901, 22338096]; bis(2-ethylhexyl) phthalate [PMID 19850644, 21354252, 22672789]; bisphenol A [PMID 21786754, 30903817, 31601247, 32145629, 34186270, 37567409]; bisphenol F [PMID 34186270].
ACADVL is affected by butan-1-ol [PMID 29432896]; cadmium atom [PMID 35301059]; cannabidiol [PMID 34122009]; ciglitazone [PMID 16197558]; cisplatin [PMID 21858171]; cyclosporin A [PMID 25562108]; doxorubicin [PMID 29385562]; ethanol [PMID 29432896]; fenofibrate [PMID 17118139, 24752549, 27665778]; fulvestrant [PMID 31601247]; haloperidol [PMID 34122009]; isotretinoin [PMID 20436886]; ivermectin [PMID 32959892]; methotrexate [PMID 17400583]; oleic acid [PMID 30611723]; paracetamol [PMID 25704631, 26690555]; perfluorooctanoic acid [PMID 19751795, 21499893, 26879310]; picoxystrobin [PMID 33512557]; pirinixic acid [PMID 16357043, 17426115, 18301758, 18467677, 18518955, 19162173 and 2 more]; piroxicam [PMID 21858171]; poly(ethylene imine) [PMID 28433809]; pyrimidifen [PMID 33512557]; quercetin [PMID 15221776]; rotenone [PMID 33512557]; thapsigargin [PMID 22378314].
ACADVL is affected by tunicamycin [PMID 22378314]; valproic acid [PMID 23179753, 25979313, 27188386, 29154799].